TNFRSF12A
Type: protein
Organism: Homo sapiens
Identifier: Q9NP84
Protein name: Tumor necrosis factor receptor superfamily member 12A

Curated causal relations that act on it:
F2R (Proteinase-activated receptor 1) increases the expression of TNFRSF12A by transcriptional regulation (indirect).
  Evidence (PMID 21072196; Homo sapiens, HEK-293 cell): Both PAR2 and PAR1 activation resulted in up-regulated expression of several genes (CD44, FOSL1, TNFRSF12A, RAB3A, COPEB, CORO1C, THBS1, SDC4) known to be important in cancer.

F2RL1 (Proteinase-activated receptor 2) increases the expression of TNFRSF12A by transcriptional regulation (indirect).
  Evidence (PMID 21072196; Homo sapiens): Both PAR2 and PAR1 activation resulted in up-regulated expression of several genes (CD44, FOSL1, TNFRSF12A, RAB3A, COPEB, CORO1C, THBS1, SDC4) known to be important in cancer.